Curated chemical-gene interactions, Comparative Toxicogenomics Database
Organism: Homo sapiens

Effects on cell and tissue processes:
- the compound results in decreased cell growth, in MCF-7 Cells (PMID 30929998)
- the compound results in increased response to xenobiotic stimulus, in MCF-7 Cells (PMID 30929998)
- [the compound results in increased response to xenobiotic stimulus] which results in increased susceptibility to Doxorubicin, in MCF-7 Cells (PMID 30929998)
- [the compound results in increased response to xenobiotic stimulus] which results in increased susceptibility to Paclitaxel, in MCF-7 Cells (PMID 30929998)

Compound: guajadial (MeSH C525798)
